NFKB signaling pathway in osteosarcoma: from signaling networks to targeted therapy
NF-κB signaling pathway in osteosarcoma: from signaling networks to targeted therapy. Juandi Xue, et al. Front Oncol. 2025;15(NA). PMC12333507, F3

Mechanism of cross-talk between NF-κB and PI3K/Akt, Wnt/β-catenin, JAK/STAT, Hippo/YAP and MAPK pathways on the pathological process of OS

Candidate Homo sapiens genes, from OCR of the figure and alias matching: MYD88, IRAK1, TRAF6, RELA, ILK, CTNNB1
